# PA28-gamma single-capped 20S proteasome complex
Organism: Homo sapiens
Complex Portal accession: CPX-9001
Also called: Reg-gamma - 20S complex; PA28-20S complex; Proteasome activator 28 - 20S Proteasome complex; Proteasome activator 28 gamma - 20S Proteasome complex; Multicatalytic protease activator - 20S Proteasome complex; 11S regulator gamma - 20S complex
Assembly: Hetero 35-mer

Multi-enzyme complex that functions as the primary degradation machinery for the selective turnover of surplus or damaged proteins within the cell. The core contains the protease active sites (chymotrypsin-like, trypsin-like and peptidylglutamyl-peptide hydrolyzing) that perform the proteolysis reactions in an internal chamber. Regulatory particles referred to as 'caps' act as a discriminating gateway for potential substrates. This complex is formed upon the endogenous proteasomal activator, PA28, a 28 kDa protein binding to the 20S proteasome (CPX-8806). PA28 exists as three highly homologous isoforms, alpha, beta and gamma (Q06323, Q9UL46 and P61289 respectively), which differ significantly in their biochemical and biological properties. PA28-gamma is thought to be the most similar to the common PA28 ancestor and likely to have retained its original functions. PA28-gamma is prevalent in the nucleus and is integral to enhancing degradation rates in diverse cellular processes including cell growth and proliferation, apoptosis, chromatin structure and organization and response to DNA damage. PA28-gamma binds in an ubiquitin- and ATP-independent manner to either one (single-cap, this complex) or both ends (double-capped, CPX-9022) of the 20S Proteasome, but the efficiency of substrate processing by single and double-capped proteasomes in not known. Binding of the activator modifies the 20S peptidase and opens its outer alpha-ring gates allowing substrate entry to the antechamber. PA28-gamma also modifies the proteolytic activities of the 20S Proteasome. Complex regulates protein degradation either in a regulated manner upon specific molecular cues or acts on damaged and disordered proteins. Plays a key role under oxidative stress conditions to degrade damaged and unfolded proteins. Promotes proteasomal degradation of several important regulatory proteins including SRC-3 and the tumour suppressor p53, as well as growth-related proteins such as the cyclin-dependent kinase inhibitors p21, p19 and p16 and c-Myc. PA28-gamma subunit is a key regulator of cell growth and proliferation and apoptosis. Dysregulation of PA28-gamma results in induction of malignant tumours in several cancers. PA28-gamma promotes the degradation of multiple proteins including p53 via MDM2-mediated interaction but over-expression of PA28-gamma leads to carcinogenesis through its ability to modulate the Wnt/b-catenin pathway. PA28-gamma in association with PA200, plays a key role in male fertility by their ability to regulate sperm motility.

Properties: Complex comprised of the 20S proteasome, a four-ringed stacked barrel comprised of 14 alpha (1-7) and 14 beta (1-7) subunits and a PA28 heptamer, which exists in heteroheptameric and homoheptameric forms. The homoheptameric PA28 is thought to be composed of PA28-gamma units, while the heteroheptameric form is composed of PA28-alpha and PA28-beta subunits. The two seven-membered rings surrounding the catalytic inner chamber of the 20S Proteasome are composed of beta subunits of which only beta-1 (P28072), beta-2 (Q99436) and beta-5 (P28074) have retained catalytic activity. Alpha subunits form two seven-membered outer rings which allow substrate entry. Entry to the 20S inner chamber is sealed by intertwining extended N-termini of the seven alpha subunits in the resting state, but binding to PA28 shifts the N-termini, opening the gate to substrate entry.

Gene Ontology: proteasome storage granule (GO:0034515); nucleus (GO:0005634); flagellated sperm motility (GO:0030317); proteasome complex (GO:0000502); apoptotic process (GO:0006915); regulation of G1/S transition of mitotic cell cycle (GO:2000045); regulation of proteasomal protein catabolic process (GO:0061136); peptidase activity (GO:0008233)

Components:
PSMA7 (Proteasome subunit alpha type-7, UniProt O14818), 2 copies
PSMB1 (Proteasome subunit beta type-1, UniProt P20618), 2 copies
PSMA1 (Proteasome subunit alpha type-1, UniProt P25786), 2 copies
PSMA2 (Proteasome subunit alpha type-2, UniProt P25787), 2 copies
PSMA3 (Proteasome subunit alpha type-3, UniProt P25788), 2 copies
PSMA4 (Proteasome subunit alpha type-4, UniProt P25789), 2 copies
PSMA5 (Proteasome subunit alpha type-5, UniProt P28066), 2 copies
PSMB4 (Proteasome subunit beta type-4, UniProt P28070), 2 copies
PSMB6 (Proteasome subunit beta type-6, UniProt P28072), 2 copies
PSMB5 (Proteasome subunit beta type-5, UniProt P28074), 2 copies
PSMB3 (Proteasome subunit beta type-3, UniProt P49720), 2 copies
PSMB2 (Proteasome subunit beta type-2, UniProt P49721), 2 copies
PSMA6 (Proteasome subunit alpha type-6, UniProt P60900), 2 copies
PSME3 (Proteasome activator complex subunit 3, UniProt P61289), 7 copies
PSMB7 (Proteasome subunit beta type-7, UniProt Q99436), 2 copies

Disease: Implicated in age-related oxidative stress-associated diseases [EFO:1001905] including, atherosclerosis, ischemic stroke, Alzheimers and Parkinson's.; Cancer [MONDO:0004992]: A tumor composed of atypical neoplastic, often pleomorphic cells that invade other tissues. Malignant neoplasms often metastasize to distant anatomic sites and may recur after excision. The most common malignant neoplasms are carcinomas (adenocarcinomas or squamous cell carcinomas), Hodgkin and non-Hodgkin lymphomas, leukemias, melanomas, and sarcomas.
EC: 3.4.25.1
PDB structures: 7YQD, 7YQC
EMDB maps: EMD-34024, EMD-34023
Evidence: physical interaction evidence used in manual assertion (ECO:0000353); emdb:EMD-26379
References: PMID 33526472, PMID 35858375, PMID 35714770, PMID 32935661, PMID 35892577, PMID 33562807